Beta-Escin overcomes trastuzumab resistance in HER2-positive breast cancer by targeting cancer stem-like features
β-Escin overcomes trastuzumab resistance in HER2-positive breast cancer by targeting cancer stem-like features. Soeun Park, et al. Cancer Cell Int. 2022;22:289. PMC9490928, F7

Hypothetical overview of multiple actions of β-escin on cancer stem-like features, HER2/HER3/Akt pathway and trastuzumab resistance within HER2-positive breast cancer. β-escin exerts antitumor activity via the intrinsic mitochondrial apoptotic pathway and suppression of cancer stem-like properties including CD44high/CD24low stem-like population and ALDH1 activity. Mitochondrial-mediated apoptosis was accompanied by elevated oxidative stress and a marked increase in active p18Bax fragment levels, leading to the release of cytochrome c as well as consequent activation of caspase-3 and caspase-7. β-escin impairs the HER2/HER3/Akt pathway coinciding with downregulation of truncated-p95HER2 in HER2-positive breast cancer cells that are both trastuzumab-sensitive and –resistant
